CEBPA (CCAAT enhancer binding protein alpha)
Homo sapiens, TRRUST v2

Content: regulatory links found by sentence-based text mining and checked by hand

Activated targets (17):
- CSF3R (colony stimulating factor 3 receptor): PMID 10453008
- CCL2 (C-C motif chemokine ligand 2): PMID 24429361
- F9 (coagulation factor IX): PMID 8075306
- SERPINC1 (serpin family C member 1): PMID 8910619
- SOCS3 (suppressor of cytokine signaling 3): PMID 19332118
- S100A9 (S100 calcium binding protein A9): PMID 9706399
- ITGAX (integrin subunit alpha X): PMID 9360988
- HAMP (hepcidin antimicrobial peptide): PMID 18671304
- ELANE (elastase, neutrophil expressed): PMID 19620402, 16247445
- IGF1 (insulin like growth factor 1): PMID 7708053
- SFTPD (surfactant protein D): PMID 11912209
- SPP1 (secreted phosphoprotein 1): PMID 14712233
- HSD17B11 (hydroxysteroid 17-beta dehydrogenase 11): PMID 21549806
- LEP (leptin): PMID 21983012
- STAR (steroidogenic acute regulatory protein): PMID 18583320
- HSPA4 (heat shock protein family A (Hsp70) member 4): PMID 2247079
- INSR (insulin receptor): PMID 8288055

Repressed targets (2):
- BCL2 (BCL2 apoptosis regulator): PMID 12970736
- MYC (MYC proto-oncogene, bHLH transcription factor): PMID 12032779

Targets, direction not stated (32):
- SAA1 (serum amyloid A1): PMID 12410800
- GAPDH (glyceraldehyde-3-phosphate dehydrogenase): PMID 12842822
- PCK2 (phosphoenolpyruvate carboxykinase 2, mitochondrial): PMID 11042264
- ALB (albumin): PMID 10542249
- PCK1 (phosphoenolpyruvate carboxykinase 1): PMID 12237288
- IL10 (interleukin 10): PMID 12219016
- CXCR2 (C-X-C motif chemokine receptor 2): PMID 18555777
- ID1 (inhibitor of DNA binding 1): PMID 22568493
- DEFA1 (defensin alpha 1): PMID 10706719
- MAD1L1 (mitotic arrest deficient 1 like 1): PMID 21345218
- HK3 (hexokinase 3): PMID 24584857
- MSR1 (macrophage scavenger receptor 1): PMID 9743233
- CD163 (CD163 molecule): PMID 10725797
- CSF1 (colony stimulating factor 1): PMID 9632776
- IL3 (interleukin 3): PMID 10453008
- IL6 (interleukin 6): PMID 11975924
- DEFA3 (defensin alpha 3): PMID 10706719
- FN1 (fibronectin 1): PMID 1320003
- SLC10A1 (solute carrier family 10 member 1): PMID 11031103
- CYP3A4 (cytochrome P450 family 3 subfamily A member 4): PMID 15100175
- STAT3 (signal transducer and activator of transcription 3): PMID 24429361
- SPI1 (Spi-1 proto-oncogene): PMID 24429361
- IL5 (interleukin 5): PMID 10453008
- HOMER3 (homer scaffold protein 3): PMID 14645007
- TLR9 (toll like receptor 9): PMID 15294971
- PRL (prolactin): PMID 17187171
- CRMP1 (collapsin response mediator protein 1): PMID 18524846
- ICAM1 (intercellular adhesion molecule 1): PMID 9916895
- VLDLR (very low density lipoprotein receptor): PMID 10064725
- CSF2RA (colony stimulating factor 2 receptor subunit alpha): PMID 7565736
- IGF2 (insulin like growth factor 2): PMID 7659086
- AFP (alpha fetoprotein): PMID 15924879
